MNXR116029: long-chain-aldehyde dehydrogenase

Reaction: NADH + a long-chain fatty acid = a long-chain fatty aldehyde + NAD(+) + H2O
Not balanced or not checked.
EC numbers: 1.2.1.48 (long-chain-aldehyde dehydrogenase)

The same reaction in each source database:
- MetaCyc LONG-CHAIN-ALDEHYDE-DEHYDROGENASE-RXN: a long-chain fatty aldehyde + NAD+ + H2O => a long-chain fatty acid + NADH + 2 H+
- ModelSEED rxn40801: H2O + NAD + Long-Chain-Aldehydes = NADH + 2 H+ + Long-Chain-Fatty-Acids
